The A15.5L Viroporin (A15.5L-VP) Family (TC 1.A.144)
====================================================

Transporter Classification Database family. Class 1: Channels/Pores; subclass 1.A: α-Type Channels.

The A15.5L Viroporin (A15.5L-VP) Family This family has been examined, first, showing that its characterized member is a small transmembrane protein of 73 aas and 1 TMS (residues 45 - 69). Second, it has been shown to have ion channel activity (Basu et al. 2023). Third, its 3-D transmembrane structure has been predicted using alpha-fold.